A KEGG ortholog group

## Functional classification
- KEGG Orthology (KO) > Brite Hierarchies > Protein families: genetic information processing > Messenger RNA biogenesis
- Messenger RNA biogenesis > Eukaryotic type > mRNA surveillance and transport factors > Transport factors > Other transport factors

The ortholog described above: mRNA transport factor GFD1
KEGG ortholog K18731
Symbol: GFD1

## Genes in model organisms
- Saccharomyces cerevisiae (budding yeast): GFD1

## References
- Strahm Y et al. The RNA export factor Gle1p is located on the cytoplasmic fibrils of the NPC and physically interacts with the FG-nucleoporin Rip1p, the DEAD-box protein Rat8p/Dbp5p and a new protein Ymr 255p. EMBO J 18:5761-77 (1999) doi:10.1093/emboj/18.20.5761
